Cellular senescence in cancer: from mechanisms to detection
Cellular senescence in cancer: from mechanisms to detection. Hui‐Ling Ou, et al. Mol Oncol. 2021 Oct;15(10):2634-2671. PMC8486596, F2

Signalling pathways of senescence induction in cancer. DNA damage and telomere shortening activate a DNA damage response that imposes cell‐cycle arrest through the p53‐p21 axis while ARF and p16 upregulation due to ageing and CDKN2A de‐repression block cell‐cycle progression via both the p53‐p21 and p16 axis. ROS and metabolic alterations implement senescence through MAPK/p38 signalling whereas SASP reinforces senescence by means of TGFβ signalling. Inactivation of tumour suppressors not only induces the Ras/Raf/MEK signalling pathway as oncogenic signals, but also modulates the p53‐p21 axis via the PI3K/AKT/mTOR pathway. In addition to the conventional CKI‐dependent pathway, oncogenic signals trigger cell‐cycle withdrawal by downregulating ribosome biogenesis, thereby increasing RPS14 for direct inhibition of CDK/cyclin‐mediated RB phosphorylation. ATM, ataxia‐telangiectasia mutated; ATR, ATM‐ and Rad3‐related; CDK, cyclin‐dependent kinase; CHK, checkpoint kinase; MAPK, mitogen‐activated protein kinase; MEK, MAPK/ERK kinase; mTOR, mammalian target of rapamycin; PI3K, phosphatidylinositol 3‐kinase; RB, retinoblastoma protein; RPS14, ribosomal protein S14; TGFβ, transforming growth factor β.

Candidate Homo sapiens genes, from OCR of the figure and alias matching: ATR, ATM, CDKN2A, MDM2, CDK1, CDK2, MTOR, CDK6, CDK4, MYC
